clofilium
Mus musculus, Comparative Toxicogenomics Database, MeSH C022799

Clofilium results in decreased activity of protein:
- Kcne1 (PMID 1655403)

Effects on cell and tissue processes:
- clofilium results in decreased cardiac muscle cell contraction, in Myocytes, Cardiac, Cells, Cultured (PMID 25479353)
- clofilium inhibits the reaction [oligomycin A results in increased negative regulation of ATP biosynthetic process], in Myocytes, Cardiac, Cell Line (PMID 28942281)
- clofilium inhibits the reaction [Oxygen deficiency results in increased negative regulation of ATP biosynthetic process], in Myocytes, Cardiac, Cell Line (PMID 28942281)
- clofilium results in increased positive regulation of cell death, in Myocytes, Cardiac, Cells, Cultured (PMID 25479353)
- clofilium results in increased positive regulation of cell death, in Neural Stem Cells, Cell Line, Tumor (PMID 25479353)
- clofilium results in decreased positive regulation of mitochondrial membrane potential, in Myocytes, Cardiac, Cell Line (PMID 28942281)
